A KEGG ortholog group

## Reactions catalysed
  Cyanidin 3-O-glucoside + p-Coumaroyl-CoA <=> Cyanidin 3-O-(6-O-p-coumaroyl)glucoside + CoA (R06544)
  Cyanidin 3,5-O-diglucoside + p-Coumaroyl-CoA <=> Cyanidin 3-O-(6-O-p-coumaroyl)glucoside-5-O-glucoside + CoA (R06545)
  Pelargonidin 3-O-glucoside + Caffeoyl-CoA <=> Pelargonidin 3-O-(6-caffeoyl-beta-D-glucoside) + CoA (R07873)
  Pelargonin + Caffeoyl-CoA <=> Pelargonidin 3-O-(6-caffeoyl-beta-D-glucoside) 5-O-beta-D-glucoside + CoA (R07876)
  Delphinidin 3-O-glucoside + Caffeoyl-CoA <=> Delphinidin 3-O-(6-caffeoyl-beta-D-glucoside) + CoA (R07926)
  Pelargonidin 3-O-glucoside + p-Coumaroyl-CoA <=> Pelargonidin 3-(6-p-coumaroyl)glucoside + CoA (R07927)
  Cyanidin 3-O-glucoside + Caffeoyl-CoA <=> Cyanidin 3-(6-p-caffeoyl)glucoside + CoA (R07928)
  Delphinidin 3-O-glucoside + p-Coumaroyl-CoA <=> Delphinidin 3-(6-p-coumaroyl)glucoside + CoA (R07929)

## Pathways
  Anthocyanin biosynthesis (map00942)
  Biosynthesis of secondary metabolites (map01110)

## Functional classification
  Enzymes > 2. Transferases > 2.3  Acyltransferases > 2.3.1  Transferring groups other than aminoacyl groups > 2.3.1.215  this ortholog

The ortholog described above: anthocyanidin 3-O-glucoside 6''-O-acyltransferase
KEGG ortholog K21383
EC: 2.3.1.215

## References
  Yonekura-Sakakibara K et al. Molecular and biochemical characterization of a novel hydroxycinnamoyl-CoA: anthocyanin 3-O-glucoside-6"-O-acyltransferase from Perilla frutescens. Plant Cell Physiol 41:495-502 (2000) doi:10.1093/pcp/41.4.495
